CAY 10580
Homo sapiens, Comparative Toxicogenomics Database, MeSH C561931

Interactions in context:
- CAY 10580 inhibits the reaction [isoliquiritigenin results in decreased phosphorylation of and results in decreased activity of AKT1 protein] (PMID 25094029)
- CAY 10580 inhibits the reaction [isoliquiritigenin results in increased cleavage of CASP3 protein] (PMID 25094029)
- CAY 10580 inhibits the reaction [isoliquiritigenin results in increased cleavage of CASP9 protein] (PMID 25094029)
- CAY 10580 inhibits the reaction [isoliquiritigenin results in decreased expression of MMP2 mRNA] (PMID 25094029)
- CAY 10580 inhibits the reaction [isoliquiritigenin results in decreased expression of MMP2 protein] (PMID 25094029)
- CAY 10580 inhibits the reaction [isoliquiritigenin results in decreased expression of MMP9 mRNA] (PMID 25094029)
- CAY 10580 inhibits the reaction [isoliquiritigenin results in decreased expression of MMP9 protein] (PMID 25094029)

Effects on cell and tissue processes:
- CAY 10580 inhibits the reaction [isoliquiritigenin results in increased anoikis], in Breast, Cell Line, Tumor (PMID 25094029)
